Gibberellin 2-O-beta-D-glucoside
KEGG compound C04070

## Properties
Formula: C25H32O11
Exact mass: 508.1945
Mol weight: 508.515

## Reactions
UDP-glucose + Gibberellin A3 <=> UDP + Gibberellin 2-O-beta-D-glucoside (R03680, EC 2.4.1.176)

## Classification
Lipids > PR  Prenol lipids > PR01 Isoprenoids > PR0104 C20 isoprenoids (diterpenes) > PR010417 Gibberellins

## Cross-references
PubChem: 6765
ChEBI: 52076
LIPIDMAPS: LMPR0104170033
NIKKAJI: J2.746.235I
